Organism: Homo sapiens

Complexes listed under this subunit:
- [this subunit] x2 [PDB; PDB:1zd1]

Subunit: SULT4A1